Hspa8: innate immunity interactions
Curated in InnateDB. Organism: Mus musculus.

- Complex of 10 interactors (physical association; Tlr4 dna). anti bait coimmunoprecipitation, macrophage, ascites, PMID 21911421
- Complex of 5 interactors (physical association). pull down, macrophage, ascites, PMID 21911421
- Complex of 8 interactors (physical association; Tlr9 dna). anti bait coimmunoprecipitation, macrophage, ascites, PMID 21911421
- KCNH2 interacts with Hspa8 (physical association). anti tag coimmunoprecipitation, cardiac muscle cell, cardiac muscle, PMID 17569659
- Stub1 interacts with Hspa8 (physical association). anti tag coimmunoprecipitation, PMID 21911421; affinity chromatography technology, PMID 23612611
- Stub1 physically interacts with Hspa8 (physical interaction). pull down, PMID 21911421